Organism: Homo sapiens
Source: UniProt tissue, tissue

Members (3):
1. CCL2, CCL20, CX3CL1

Category: Endometrial fluid